Translation factors

Organism: Bacillus subtilis 168
Source: SubtiWiki functional category

Parent categories: Information processing > Protein synthesis, modification and degradation > Translation

Genes and their functions:
- efp (BSU_24450): Translation
   product: elongation factor P
   reaction: see a list of Efp-dependent proteins
   modification: carries a 5-aminopentanol moiety at Lys-32, this modification is essential for activity [PMID 27002156]
   localization: cytoplasm (according to Swiss-Prot)
- frr (BSU_16520): translation
   product: ribosome recycling factor
   reaction: catalyzes the dissociation of ribosome subunits following peptide chain release in translation termination [PMID 11158343]
   localization: cytoplasm (according to Swiss-Prot)
   essential: yes
- fusA (BSU_01120): translation
   product: elongation factor G
   reaction: hydrolyses GTP; catalyzes translocation steps of the ribosome after peptide bond formation, facilitates movement of tRNA and mRNA by one codon [PMID 20025795]
   modification: phosphorylation on Ser-213 AND Ser-302 AND Ser-569 AND Ser-680 AND (Thr-24 OR Thr-25) AND (Thr-43 OR Ser 48) [PMID 17218307], [PMID 17726680]; phosphorylated on Tyr-339 [PMID 26381121]
   localization: cytoplasm (according to UniProt)
   essential: yes
- infA (BSU_01390): translation
   product: initiation factor IF-1
   reaction: binds to 30S ribosome subunits to facilitate initiator tRNA binding [PMID 15755955, 26259514]
   modification: phosphorylation on Tyr-60 [PMID 17218307]
   localization: cytoplasm (according to Swiss-Prot)
   essential: yes
- infB (BSU_16630): translation
   product: initiation factor IF-2
   reaction: ribosome-dependent GTPase interacting with 30 ribosome subunits, ensures correct binding of initiator tRNAs [PMID 15755955, 26259514]; Putative cellular metabolic sensor and regulator that oscillates between an active GTP-bound form under conditions allowing active protein syntheses and an inactive ppGpp-bound form when depleting of nutrients [PMID 16968770]
   effectors: GTP and ppGpp [PMID 16968770]
   localization: cytoplasm (according to UniProt)
   essential: yes
- infC (BSU_28870): translation
   product: initiation factor IF-3
   reaction: prevents premature docking of 50S ribosomal subunits [PMID 15755955, 26259514]
   essential: yes
- prfA (BSU_37010): translation
   product: peptide chain release factor 1
   reaction: binds to the ribosome through specific recognition of messenger RNA stop codons and triggers hydrolysis of the bond between the nascent polypeptide and the transfer RNA at the peptidyl-tRNA site, thereby releasing the newly synthesized protein. PrfA is highly specific for a U in the first stop-codon position and recognizes UAA and UAG [PMID 11158343]
   localization: cytoplasm (according to Swiss-Prot)
   essential: yes
- prfB (BSU_35290): translation
   product: peptide chain release factor 2
   reaction: binds to the ribosome through specific recognition of messenger RNA stop codons and triggers hydrolysis of the bond between the nascent polypeptide and the transfer RNA at the peptidyl-tRNA site, thereby releasing the newly synthesized protein. PrfB is highly specific for a U in the first stop-codon position and recognizes UAA and UGA [PMID 11158343]
   localization: cytoplasm (according to Swiss-Prot)
   essential: yes
- rbfA (BSU_16650): translation
   product: ribosome-binding factor A
   localization: cytoplasm (according to Swiss-Prot)
- tsf (BSU_16500): translation
   product: elongation factor Ts
   reaction: nucleotide exchange factor for EF-Tu [PMID 12932732, 20025795]
   modification: phosphorylation on Ser-149 [PMID 17218307]
   localization: cytoplasm (according to Swiss-Prot)
   essential: yes
- tufA (BSU_01130): translation
   product: elongation factor Tu
   EC: 3.6.5.3
   reaction: binds to charged tRNAs to form ternary complexes, brings charged tRNAs to empty ribosome A sites [PMID 20025795]
   effectors: phosphorylation by YabT results in inhibtion of GTP hydrolysis; as a result, EF-Tu remains stably bound; to the ribosome, stalling protein translation [PMID 26056311]
   modification: acetylated by rimI [PMID 35398352]; phosphorylated on Thr-384 by prkC, dephosphorylated by prpC [PMID 19246764], [PMID 17726680]; Cys83 is S-bacillithiolated in B. subtilis and other Bacillus species [PMID 22938038]; phosphorylated on Arg-265 [PMID 31221751]; phosphorylated on several Arg residues [PMID 24263382]; phosphorylated during sporulation on Thr-63 by yabT, dephosphorylated by prpC [PMID 26056311]; phosphorylated on Tyr-270 [PMID 26381121]
   localization: EF-Tu localizes in a helical pattern underneath the cell membrane and colocalizes with mreB [PMID 20133608]; membrane [PMID 18763711]; cytoplasm (according to UniProt)
   essential: yes
- vmlR (BSU_05610): dissociation of antibiotics (virginiamycin M, lincomycin) from the ribosome
   product: ABCF ATPase
   localization: cytoplasm [PMID 30597160]
- ydiF (BSU_05950): unknown
   product: housekeeping subfamily F ABC ATPase
- yebC2 (BSU_06840): resolves ribosome stalling at polyprolines
   product: translation factor
   reaction: interacts with the 70S ribosome and prevents stalling at polyproline tracts [PMID 40215226]; may be an RNA-binding protein biorxiv
- yfmM (BSU_07420): unknown
   product: housekeeping subfamily F ABC ATPase
- yfmR (BSU_07370): prevents ribosome stalling in the absence of efp
   product: housekeeping subfamily F ABC ATPase
   reaction: resolves ribosome stalling on Asp-Pro motifs [PMID 38943426]
- ykpA (BSU_14430): prevention of ribosome stalling
   product: housekeeping subfamily F ABC ATPase
   reaction: promotes translation of otherwise difficult positively or negatively charged amino acid stretches [PMID 38943426]
- ylaG (BSU_14770): unknown
   reaction: in E. coli, the corresponding protein (BipA) incorporates ribosomal protein L6 into the nascent large ribosomal subunit [PMID 30305394]
   localization: cytoplasm (according to UniProt)
